Pathway figure: Recent Advances in the Biosynthesis of Natural Sugar Substitutes in Yeast
Paper: Recent Advances in the Biosynthesis of Natural Sugar Substitutes in Yeast. Jian Li, et al. J Fungi (Basel). 2023 Sep;9(9):907. PMC10533046, F1

Caption: Biosynthetic pathway of 2′-fucosyllactose and trehalose in yeasts. LAC12: lactose permease from K. lactis; FKP: fucokinase/GDP-l-fucose pyrophosphorylase; FutC: α-1,2-fucosyltransferase; PGI: phosphoglucoisomerase; PMI40: mannose 6-phosphate isomerase; SEC53: phosphomannomutase; PSA1: αD-mannose 1-phosphate guanylyltransferase; Gmd: GDP-mannose 6-dehydrogenase; WcaG: GDP-l-fucose synthase; PGM: phosphoglucomutase; TPS1: trehalose phosphate synthase; TPS2: trehalose 6-phosphate phosphatase; GTP: guanosine 5′-triphosphate; GDP: guanosine 5′-diphosphate; UDP-Glucose: uracil diphosphate glucose.
